hsa-miR-6738-3p
Homo sapiens, miRTarBase

Content: experimentally tested microRNA to target interactions; genes are those of the organism named

Weak evidence from HITS-CLIP, PMID 19536157 (10):
IFT74, DCC, TMEM132E-DT, NEUROD1, CABP4, EPB41, TGFA, AGPAT4, DGAT1, ASTN2

Weak evidence from HITS-CLIP, PMID 23313552 (3):
- CPS1 (carbamoyl-phosphate synthase 1)
- IGF1R (insulin like growth factor 1 receptor)
- WDR35 (WD repeat domain 35)

Weak evidence from HITS-CLIP, PMID 23824327 (43):
- AGMO (alkylglycerol monooxygenase)
- ALDOA (aldolase, fructose-bisphosphate A)
- AMER1 (APC membrane recruitment protein 1)
- APOH (apolipoprotein H)
- ARL5B (ARF like GTPase 5B)
- BCL11B (BCL11 transcription factor B)
- CCDC149 (coiled-coil domain containing 149)
- CISD3 (CDGSH iron sulfur domain 3)
- CYB5R3 (cytochrome b5 reductase 3)
- DIO2 (iodothyronine deiodinase 2)
- DLGAP2 (DLG associated protein 2)
- ERI1 (exoribonuclease 1)
- GCC1 (GRIP and coiled-coil domain containing 1)
- GPR45 (G protein-coupled receptor 45)
- HNRNPC (heterogeneous nuclear ribonucleoprotein C)
- KLK2 (kallikrein related peptidase 2)
- LEMD2 (LEM domain nuclear envelope protein 2)
- LENG9 (leukocyte receptor cluster member 9)
- LINC00598 (long independently transcribed non-coding RNA 598)
- LMBRD2 (LMBR1 domain containing 2)
- LPL (lipoprotein lipase)
- MAP3K2 (mitogen-activated protein kinase kinase kinase 2)
- MAP3K9 (mitogen-activated protein kinase kinase kinase 9)
- MDGA1 (MAM domain containing glycosylphosphatidylinositol anchor 1)
- MGAT5 (alpha-1,6-mannosylglycoprotein 6-beta-N-acetylglucosaminyltransferase)
- MON1B (MON1 vesicular trafficking associated B)
- MSH5 (mutS homolog 5)
- NDUFA9 (NADH:ubiquinone oxidoreductase subunit A9)
- NFIC (nuclear factor I C)
- NFKBID (NFKB inhibitor delta)
- NKX2-3 (NK2 homeobox 3)
- PPM1L (protein phosphatase, Mg2+/Mn2+ dependent 1L)
- RDH13 (retinol dehydrogenase 13)
- RFX3 (regulatory factor X3)
- SLC16A9 (solute carrier family 16 member 9)
- SMARCC1 (SWI/SNF related BAF chromatin remodeling complex subunit C1)
- SVEP1 (sushi, von Willebrand factor type A, EGF and pentraxin domain containing 1)
- TNFRSF13C (TNF receptor superfamily member 13C)
- USP14 (ubiquitin specific peptidase 14)
- USP49 (ubiquitin specific peptidase 49)
- VASH1 (vasohibin 1)
- ZNF592 (zinc finger protein 592)
- ZWILCH (zwilch kinetochore protein)

Weak evidence from HITS-CLIP, PMID 28735896 (1):
ARHGAP31

Weak evidence from PAR-CLIP, PMID 20371350 (4):
DCAF8, GPBP1L1, SF1, ERCC8

Weak evidence from PAR-CLIP, PMID 21572407 (5):
BOC TXLNG C19orf47 HOXA13 YTHDC1

Weak evidence from PAR-CLIP, PMID 22012620 (3):
- ZNF180 (zinc finger protein 180)
- SYNGR1 (synaptogyrin 1)
- C1orf56 (chromosome 1 open reading frame 56)

Weak evidence from PAR-CLIP, PMID 22100165 (1):
- SLC7A14 (solute carrier family 7 member 14)

Weak evidence from PAR-CLIP, PMID 23446348 (1):
ACTB

Weak evidence from PAR-CLIP, PMID 23592263 (6):
ARAP2 EDN1 ELL2 H2BC12 TMEM170A UNC119B

Weak evidence from PAR-CLIP, PMID 23708386 (1):
- TOGARAM2 (TOG array regulator of axonemal microtubules 2)

Weak evidence from PAR-CLIP, PMID 24398324 (1):
TSLIG3A

Weak evidence from PAR-CLIP, PMID 26701625 (3):
- FBRS (fibrosin)
- RUSF1 (RUS family member 1)
- SZRD1 (SUZ RNA binding domain containing 1)

Weak evidence from PAR-CLIP, PMID 27292025 (2):
RPL13A, RPL41
